# Nicotinamide N-methyltransferase (gene NNMT, UniProt P40261, HMDBP00423, locus 11q23.1)

Organism: Homo sapiens
EC: 2.1.1.1
Location: Cytoplasm
General function: Involved in methyltransferase activity
Specific function: Catalyzes the N-methylation of nicotinamide and other pyridines to form pyridinium ions. This activity is important for biotransformation of many drugs and xenobiotic compounds.
Domains: NNMT_PNMT_TEMT (PF01234)

## Reactions
reaction R01269 (experimental data)

## Pathways
Nicotinate and nicotinamide metabolism (map00760); Nicotinate and nicotinamide metabolism (map00760)

## Associated metabolites
1-Methylnicotinamide; Niacinamide; S-Adenosylmethionine; S-Adenosylhomocysteine; Nicotinic acid (PMID 17139284, 17016423, 18996527); Hydrogen Ion

## Gene Ontology
Biological process: xenobiotic metabolic process; organ regeneration; response to organic nitrogen; response to drug; small molecule metabolic process
Cellular component: cytosol
Function: transferase activity; transferase activity, transferring one-carbon groups; methyltransferase activity; catalytic activity
Molecular function: nicotinamide N-methyltransferase activity

## References
PMID 15489334, PMID 19608861, PMID 11271497, PMID 8182091, PMID 8575745